Brd4 (MGI:MGI:1888520)
Organism: Mus musculus
Type: Gene Ontology causal activity model

Annotated activities:
- Brd4 has DNA binding [PMID 16109376]
- Brd4 has GTP-dependent protein kinase activity [PMID 22509028]
- Brd4 has RNA polymerase II C-terminal domain binding; input Polr2a [PMID 22509028]
- Brd4 has RNA polymerase II C-terminal domain binding [GO_REF:0000008]
- Brd4 has RNA polymerase II CTD heptapeptide repeat kinase activity [PMID 22509028]
- Brd4 has chromatin binding [PMID 23752591]
- Brd4 acts causally upstream of or within positive regulation of transcription elongation by RNA polymerase II [GO_REF:0000008]
- Brd4 acts causally upstream of or within regulation of transcription by RNA polymerase II (part of G1/S transition of mitotic cell cycle) [GO_REF:0000008]
- Brd4 acts causally upstream of or within chromosome segregation (occurs in epiblast cell) [PMID 16339075]
- Brd4 acts causally upstream of or within positive regulation of G2/M transition of mitotic cell cycle [GO_REF:0000008]
- Brd4 acts causally upstream of or within positive regulation of DNA binding [PMID 16109376]
- Brd4 acts causally upstream of or within inner cell mass cell proliferation (occurs in inner cell mass; acts on population of early embryonic cell (metazoa)) [PMID 11997514]
- Brd4 acts causally upstream of or within protein autophosphorylation [PMID 22509028]
- Brd4 acts causally upstream of or within protein phosphorylation [PMID 16109376]
- Brd4 has protein binding; input Cdk9 [PMID 23154982]
- Brd4 has protein binding; input Smyd3 [PMID 23752591]
- Brd4 has protein binding [PMID 16109376]
- Brd4 has protein binding; input Irf1 [PMID 23154982]
Other statements:
- Brd4 (located in chromatin (part of epiblast cell)) [PMID 16339075]
- Brd4 (located in condensed nuclear chromosome (part of epiblast cell)) [PMID 16339075]
- Brd4 (located in condensed nuclear chromosome) [PMID 10938129]
- Brd4 (located in not nucleolus) [PMID 16109376]
- Brd4 (located in nucleus) [PMID 10938129]
- Brd4 (part of cyclin/CDK positive transcription elongation factor complex) [PMID 23752591]